Target: PCSK1N
Organism: Homo sapiens
Identifier: Q9UHG2
Protein name: ProSAAS

Regulation collected from pathway and interaction resources:
E2F4 (Transcription factor E2F4) induces transcription of PCSK1N [HTRI, HTRIdb, DoRothEA confidence D; PMID 11799066]

Intercellular roles and location: extracellular, intracellular, ligand, secreted